L-methionine biosynthesis via salvage pathway in Thermus thermophilus (strain ATCC BAA-163 / DSM 7039 / HB27)

Class: Amino-acid biosynthesis

Sub-pathway: L-methionine from S-methyl-5-thio-alpha-D-ribose 1-phosphate
Step 1 of 6: Methylthioribose-1-phosphate isomerase, gene mtnA (TT_C0707), UniProt Q72JR1, EC 5.3.1.23
  5-(methylsulfanyl)-alpha-D-ribose 1-phosphate = 5-(methylsulfanyl)-D-ribulose 1-phosphate [RHEA:19989]
  Function: Catalyzes the interconversion of methylthioribose-1-phosphate (MTR-1-P) into methylthioribulose-1-phosphate (MTRu-1-P).
  Evidence for the pathway: by sequence model
